mnmA
Escherichia coli K-12 MG1655, RegulonDB 14.5

Location: 1192667-1193773, reverse strand
Promoter sequences: the transcription start is the capital letter

Genes in order:
1. mnmA (b1133): tRNA-specific 2-thiouridylase

Transcription units:
- mnmA, from promoter mnmAp. Weak evidence.
